PDE
Organism: Homo sapiens
Source: Wang, function

Members (11):
- PDE1A, PDE1B, PDE1C, PDE2A, PDE3A, PDE3B, PDE4A, PDE4B, PDE4C, PDE4D, PDE5A